A biochemical reaction

Equation
Thiocyanate + 2 Ferricytochrome c + H2O <=> Cyanate + Sulfur + 2 Ferrocytochrome c + H+

Compounds
* H2O (C00001, H2O)
* H+ (C00080, H)
* Sulfur (C00087, S)
* Ferricytochrome c (C00125, C42H44FeN8O8S2R4)
* Ferrocytochrome c (C00126, C42H44FeN8O8S2R4)
* Cyanate (C01417, CHNO)
* Thiocyanate (C01755, CHNS)

This reaction is thiocyanate:cytochrome c oxidoreductase (cyanate and sulfur-forming).
KEGG reaction R12631

Enzymes
* thiocyanate desulfurase (EC 1.8.2.7)
